Operon: allR
Species: Escherichia coli K-12 MG1655
Database: RegulonDB 14.5
Location: 533011-533826, forward strand
Promoter sequences: the transcription start is the capital letter

Genes in order:
1. allR (b0506): DNA-binding transcriptional repressor AllR

Transcription units:
- allR, from promoter allRp. Weak evidence, PMID 10601204.
